7-carboxyheptanoyl-coa (cpd16652) in ModelSEED biochemistry

formula C30H41N7O19P3S, charge -3, mass 928.0

Formed in:
- CoA + 9-carboxy-3-oxononanoyl-coa <=> Acetyl-CoA + 7-carboxyheptanoyl-coa (rxn12252)
- ATP + CoA + suberate <=> PPi + AMP + 7-carboxyheptanoyl-coa (rxn12262)
Consumed in:
- FAD + 2 H+ + 7-carboxyheptanoyl-coa <=> FADH2 + trans-7-carboxyhept-2-enoyl-coa (rxn12261)